starch degradation I

Organisms with evidence: Hordeum vulgare, Oryza sativa, Zea mays
Source: MetaCyc

Identifier: PWY-842
Synonyms: starch mobilization from cereal endosperm; starch degradation from cereal endosperm
Pathway class: Glycan Degradation; Starch Degradation
Linked pathways: β-D-glucose 6-phosphate -> pentose phosphate pathway -> glycolysis I (from glucose 6-phosphate)
Expected taxonomic range: Poaceae
References: PMID 21433287, 10907795, 11361132, 21085740, 2258050, 21098673, 1824915, 12234486, 20192737

Summary:
General Background

Plants accumulate and mobilize starch in both photosynthetic tissue (leaves) and non-photosynthetic storage tissues (such as tuber and seed endosperm). In leaves, starch is synthesized during the light period and is degraded during the dark period. In storage tissues, starch is degraded during tuber sprouting and seed germinating. Except for seed endosperm where starch degradation occurs in an acellular tissue, starch degradation generally occurs in the plastids (chloroplast of leaves and amyloplast of tubers) where starch accumulates. Isoforms of the starch degradation enzymes are also found and in many cases abundant in extra-plastidic subcellular locations in leaves and tubers. Their physiological functions are not well understood [PMID 20192737].

About This Pathway

This pathway represents the starch degradation route present in the endosperm of cereal crops. Many details of the pathway as well as the relative importance of the four types of enzymes that contribute to this process, namely α-amylases, β-amylases, limit dextran debranching enzymes, and α-glucosidases, are still the subject of investigation and debate [PMID 20192737, 21098673].

Reaction steps:
1. starch => a linear malto-oligosaccharide (EC 3.2.1.-; RXN-15908)
   no enzyme is linked to this step in the database
2. a linear malto-oligosaccharide + H2O => β-maltose (EC 3.2.1.2; RXN-15909)
   no enzyme is linked to this step in the database
3. maltose + H2O => 2 D-glucopyranose (EC 3.2.1.20; RXN-15910)
   enzyme: α-glucosidase [Hordeum vulgare], encoded by AGL97 (Q9LLY2)
   enzyme: alpha-glucosidase [Hordeum vulgare], encoded by AGL97 (Q9LLY2)

Genes (1): AGL97
